Candidate Homo sapiens genes, from OCR of the figure and alias matching: APC, GSK3B, NDUFA13, CTNNB1, HNF4A, RNF146, FZD3, DAAM1, DVL3, RAC1, GREB1, PIAS3, RHOA, HCCS, ATF2, BCR, ZFX, CCND1, MITF, LRP5, MTOR, TSPAN12

Caption: Overview of the Wnt signaling pathway in various cancers, including colorectal cancer, hepatocellular carcinoma, lung cancers, chronic myeloid leukemia, triple-negative breast cancer, melanoma, and glioblastoma multiforme. Hyperactivation of Wnt signal, as a driving factor of cancers, affects tumor proliferation, invasion, migration, EMT, Stemness-like properties and drug resistance. CK1α casein kinase 1α, APC adenomatous polyposis coli, GSK3β glycogen synthase kinase 3β, HNF4α hepatocyte nuclear factor α, GREB1 growth regulation by estrogen in breast cancer 1, RNF146 RING finger protein 146, UBC9 ubiquitin-conjugating enzyme 9, PIAS3 protein inhibitor of activated STAT3, DAAM1 disheveled-associated activator of morphogenesis 1, JNK c-Jun N-terminal kinase, DVL3 disheveled 3, ZFX zinc finger protein X-linked, BCR/ABL breakpoint cluster region-c-Abelson murine leukemia viral oncogene homolog, MITF microphthalmia-associated transcription factor, PGC1α peroxisome proliferator-activated receptor gamma coactivator 1α, PI3K phosphatidylinositol 3-kinase, mTOR mammalian target of rapamycin, EMT epithelial-mesenchymal transition, PCP planar cell polarity, LRP5 lipoprotein receptor-related protein 5, TCF/LEF T cell factor/lymphoid enhancer factor, TSPAN12 tetraspanin 12, ASCL1 achaete-scute family bHLH transcription factor 1, APC Adenomatous polyposis coli, CRC Colorectal cancer, HCC Hepatocellular carcinoma, SCLC Small cell lung cancer, NSCLC Non-small cell lung cancer, TNBC Triple-negative breast cancer, CML Chronic myeloid leukemia, GBM Glioblastoma multiforme. Image created with BioRender (https://biorender.com/)
Paper: Wnt signaling pathways in biology and disease: mechanisms and therapeutic advances. Chen Xue, et al. Signal Transduct Target Ther. 2025;10(NA). PMC11968978, F8
Pathway figure: Wnt signaling pathway in various cancers, including colorectal cancer, hepatocellular carcinoma, lung cancers, chronic myeloid leukemia, triple-negative breast cancer, melanoma, and glioblastoma multiforme
